Npr2 mouse PMID:28054671
Organism: Mus musculus
Type: Gene Ontology causal activity model

Activities:
1. activity of Npr2 [direct assay: PMID 28054671]
   occurs in: cilium [PMID 28054671]
2. activity of Nppc [direct assay: PMID 28054671]
   occurs in: epithelium [PMID 28054671]
3. activity of Npr2 [direct assay: PMID 28054671]
   occurs in: spermatid [PMID 28054671]
4. activity of Nppc [direct assay: PMID 28054671]
   part of: intracellular calcium ion homeostasis [PMID 28054671]
5. activity of Npr2 [mutant phenotype: PMID 28054671]
   part of: cellular response to peptide [PMID 28054671]
6. activity of Npr2 [mutant phenotype: PMID 28054671]
   part of: single fertilization [PMID 28054671]
7. activity of Nppc [direct assay: PMID 28054671]
   occurs in: oviduct ampulla [PMID 28054671]

Gene products: Nppc, Npr2